MXRAs is involved in chemotherapy resistance
Matrix Remodeling Associated Genes (MXRAs): structural diversity, functional significance, and therapeutic potential in tumor microenvironments. Chao Zeng, et al. Discov Oncol. 2025 Dec;16(NA). PMC12092922, F4

MXRAs is involved in chemotherapy resistance. MXRA2, by disrupting adhesion signaling in tumors, leads to chemotherapy drug resistance; conversely, MXRA3 downregulation increases chemotherapy drug sensitivity through altered microtubule dynamics. Furthermore, MXRA4 inhibition enhances drug delivery by normalizing tumor vessels, improving the response to chemotherapy drugs. In tumors, MXRA7 influences chemotherapy drug-induced apoptosis via the caspase pathway, while MXRA8 inhibition sensitizes tumor cells to chemotherapy drug treatment

Automatic matches of the figure's words to Homo sapiens gene names (unchecked): ILK, SRC, MXRA7, MXRA8
